Therapeutically Targeting Cancers That Overexpress FOXC1: A Transcriptional Driver of Cell Plasticity, Partial EMT, and Cancer Metastasis
Therapeutically Targeting Cancers That Overexpress FOXC1: A Transcriptional Driver of Cell Plasticity, Partial EMT, and Cancer Metastasis. Tania Ray, et al. Front Oncol. 2021;11:721959. PMC8446626, F2

Characteristics of FOXC1-overexpressing pro-metastatic cancers. 1. Plasticity whereby FOXC1+ cells undergo partial Epithelial-to-Mesenchymal Transition (EMT), and can revert back by undergoing a partial Mesenchymal-to-Epithelial Transition (MET). Detection of FOXC1+ E/M hybrid biphenotypic Circulating Tumor Cells (CTCs) in the peripheral blood of breast cancer patients provides clinical evidence supporting the occurrence of this phenomenon in vivo. 2. Chemoresistance to a variety of chemotherapeutic agents driven by FOXC1 has been described in multiple cancer types with varied mechanisms. 3. Radiation-induced adaptation and subsequent resistance has been described in two different types of cancer cell line models to be characterized by FOXC1 overexpression. 4. Stem cell pathway activation, particularly of the non-canonical variety has been described for NFĸB, Wnt, Hedgehog, PI3K/AKT/mTOR and TGFβ signaling pathways in cancer. Moreover, they all converge on FOXC1. This has led to the suggestion that combination therapy with two or more pathway inhibitor drugs may be necessary to block FOXC1-driven cancer metastasis. 5. Superenhancer-driven transcriptional addiction to FOXC1 mediated by CDK7 has been described in breast cancer and was shown to be effectively thwarted using a CDK7 inhibitor drug. 6. FOXC1 contributes to an immunosuppressive microenvironment by upregulating multiple immunosuppressive factors including HIF1α, CXCR4, CXCR1 and LOX1. This helps explain how the cancer stem cell phenotype helps evade immune detection, and how FOXC1+ cancers are a valid target for immunotherapy approaches like immune checkpoint inhibitors.

Possible Homo sapiens genes, matched automatically to the figure's text: FOXC1, MTOR, CDH1, CXCR4, HIF1A
